Organism: Chlorobium luteolum (strain DSM 273 / BCRC 81028 / 2530) (Pelodictyon luteolum)

Member: Phosphomethylpyrimidine synthase, gene thiC (Plut_1463), UniProt Q3B2V9, EC 4.1.99.17
  5-amino-1-(5-phospho-beta-D-ribosyl)imidazole + S-adenosyl-L-methionine = 4-amino-2-methyl-5-(phosphooxymethyl)pyrimidine + CO + 5'-deoxyadenosine + formate + L-methionine + 3 H(+) [RHEA:24840]
  Cofactors: [4Fe-4S] cluster
  Function: Catalyzes the synthesis of the hydroxymethylpyrimidine phosphate (HMP-P) moiety of thiamine from aminoimidazole ribotide (AIR) in a radical S-adenosyl-L-methionine (SAM)-dependent reaction.
  Evidence for the pathway: by sequence model

Sub-pathway: thiamine phosphate from 4-amino-2-methyl-5-diphosphomethylpyrimidine and 4-methyl-5-(2-phosphoethyl)-thiazole
Step 1 of 1: Thiamine-phosphate synthase, gene thiE (Plut_0958), UniProt Q3B4B1, EC 2.5.1.3
  2-[(2R,5Z)-2-carboxy-4-methylthiazol-5(2H)-ylidene]ethyl phosphate + 4-amino-2-methyl-5-(diphosphooxymethyl)pyrimidine + 2 H(+) = thiamine phosphate + CO2 + diphosphate [RHEA:47844]
  2-(2-carboxy-4-methylthiazol-5-yl)ethyl phosphate + 4-amino-2-methyl-5-(diphosphooxymethyl)pyrimidine + 2 H(+) = thiamine phosphate + CO2 + diphosphate [RHEA:47848]
  4-methyl-5-(2-phosphooxyethyl)-thiazole + 4-amino-2-methyl-5-(diphosphooxymethyl)pyrimidine + H(+) = thiamine phosphate + diphosphate [RHEA:22328]
  Cofactors: Mg(2+)
  Function: Condenses 4-methyl-5-(beta-hydroxyethyl)thiazole monophosphate (THZ-P) and 2-methyl-4-amino-5-hydroxymethyl pyrimidine pyrophosphate (HMP-PP) to form thiamine monophosphate (TMP).
  Evidence for the pathway: by sequence model

Pathway: thiamine diphosphate biosynthesis (cofactor biosynthesis) in Chlorobium luteolum (strain DSM 273 / BCRC 81028 / 2530) (Pelodictyon luteolum).
